Reactions and enzymes of one metabolic pathway
1. all-trans-retinol + cellular-retinol-binding protein = all-trans retinol-[cellular-retinol-binding-protein]
   enzyme: no enzyme assigned
   note: When retinol is delivered to the retinal pigment epithelium (RPE), it binds to a cellular retinol-binding protein (CRBP), and then trans-esterified by |FRAME: 2.3.1.135-RXN "EC 2.3.1.135, phosphatidylcholine—retinol O-acyltransferase"|.; natural substrates, protein
   ids: MetaCyc RXN-12548
2. all-trans-retinol + plasma retinol-binding protein = all-trans-retinol-(plasma-retinol-binding-protein)
   enzyme: no enzyme assigned
   note: Following de-esterification by the liver, retinol is complexed with a 21-kDa retinol-binding protein (RBP) and secreted into the circulation as a complex with transthyretin whereby it is distributed to other tissues. Both proteins are thought to transport and protect retinol from oxidation and/or isomerization during the distribution process.  In the eye, and more specifically in the retinal pigment epithelium (RPE), this retinol complex interacts with the basal membrane of RPE cells probably via an RBP receptor, where retinol is delivered into the cytoplasm to initiate a unique and highly specialized process for the RPE, the visual cycle |CITS: [9920938]|.; natural substrates, protein
   ids: MetaCyc RXN-12549
3. all-trans retinol-[cellular-retinol-binding-protein] + H2O + NAD+ = all-trans-retinoate + NADH + H+
   enzyme:  (EC 1.17.1)
   note: Xanthine dehydrogenase (|FRAME: RXN0-901 "E.C. 1.17.1.4"|) is capable of oxidizing |FRAME: CPD-13524| bound to |FRAME: Cellular-Retinol-Binding-Proteins| (CRBP) directly to |FRAME: RETINOATE|. The NAD+ dependent retinol oxidation catalyzed by xanthine dehydrogenase is strictly dependent on cellular retinol binding proteins and is inhibited by oxypurinol |CITS:[17847715][18569334]|.; natural substrates, protein
   ids: MetaCyc RETINAL-OXIDASE-RXN
Gene names in square brackets are Swiss-Prot proteins with that EC number.

Pathway: retinoate biosynthesis II (MetaCyc pathway; reactions matched in BKMS-react)